Protein: RAB3A (RAB3A, member RAS oncogene family)
Species: Homo sapiens
Database: PhosphoSitePlus regulatory sites
Protein type: G protein; G protein, monomeric; G protein, monomeric, Rab
UniProt: P20336

Modified sites with a known effect (1):
- T86 phosphorylation: AGQERYRtITTAYYR | function: molecular association, regulation | protein binding: GDI1 (disrupted); RAB3GAP1 (disrupted); MADD (disrupted) | PMID 38512027
